IKZF3 (IKAROS family zinc finger 3 (Aiolos))
Signalling relations curated in SPIKE. Organism: Homo sapiens.

Interacts with: RBBP8 (IP) [PMID 12015313, 16189514]; IKZF5 (IP) [PMID 16189514]; UBE2I (IP) [PMID 16189514, 16713569]; BCL2L1 (IP) [PMID 16189514]